IL13RA2: innate immunity interactions
Curated in InnateDB. Organism: Homo sapiens.

IL13 physically associates with IL13RA2 (physical association; IL13 DNA). competition binding, epithelial cell, ovary cell line, PMID 11313257
IL13 physically associates with IL13RA2 (physical association; IL13 DNA). competition binding, glioblast, glioblastoma cell line, PMID 11313257